Target: NOP16
Organism: Homo sapiens
Identifier: Q9Y3C1
Protein name: Nucleolar protein 16

Regulation collected from pathway and interaction resources:
- MYC (Myc proto-oncogene protein) induces transcription of NOP16 [ENCODE-proximal, ExTRI, NTNU.Curated, Pavlidis2021; PMID 18373870, 24835310]

Intercellular roles and location: intracellular